pyrazolidine (cpd27825) in ModelSEED biochemistry

formula C3H8N2, charge 0, mass 72.0; SMILES C1CNNC1; InChIKey USPWKWBDZOARPV-UHFFFAOYSA-N

MetaCyc PYRAZOLIDINE

Formed in:
- 1,3-Propanediamine <=> 4 H+ + pyrazolidine (rxn24295)
- 1,3-Propanediamine + Acceptor <=> 2 H+ + Donor-H2 + pyrazolidine (rxn43398)
Consumed in:
- pyrazolidine <=> 2 H+ + 2-pyrazoline (rxn24294)
- Acceptor + pyrazolidine <=> 2-pyrazoline + Donor-H2 (rxn45179)